Signaling with Wnt (Canonical) ( Xenopus axis formation Wnt signaling pathway Diagram )

Organism: Xenopus laevis
Source: INOH (Pathway Commons 12) MI0018527

References, PMID: 15473860

Child pathways:
- Stabilization and accumulation of cytoplasmic beta-catenin (Canonical) ( Xenopus axis formation Wnt signaling pathway Diagram ) (followed by: )

Steps, following the curated links (steps without a link are placed after those that make their inputs):

1. Translocation
beta-catenin [cytosol] → beta-catenin [nucleus]
Where:
  beta-catenin: family of Homo sapiens CTNNB1; Caenorhabditis elegans wrm-1; Drosophila melanogaster arm; Xenopus laevis ctnnb1.L
References, PMID: 15473860
Next: step 9, step 3

2. Dissociation
Groucho:TCF → TCF + Groucho
Takes place in: nucleus
Where:
  Groucho:TCF = complex of Groucho, TCF
  Groucho: family of Homo sapiens TLE4, TLE3, TLE2, TLE1; Caenorhabditis elegans unc-37; Xenopus laevis tle4.S
  TCF: family of Homo sapiens TCF7, LEF1, TCF7L2, TCF7L1; Caenorhabditis elegans pop-1; Drosophila melanogaster pan; Xenopus laevis tcf7l1.L
References, PMID: 15473860
Follows, from another pathway: Signaling without Wnt (Canonical) ( Xenopus axis formation Wnt signaling pathway Diagram )
Next: step 9, step 3

3. Binding
TCF + beta-catenin → beta-catenin:TCF {form 1}
Takes place in: nucleus
Where:
  beta-catenin:TCF {form 1} = complex of TCF, beta-catenin
References, PMID: 15473860
Next: step 4

4. Binding
beta-catenin:TCF {form 1} + Wnt target gene {form 1} → beta-catenin:TCF and DNA {form 1}
Takes place in: nucleus
Where:
  Wnt target gene {form 1} = complex of regulatory region of Wnt target gene (IGS_0000036), coding region of Wnt target gene (IMR_0100839)
  beta-catenin:TCF and DNA {form 1} = complex of Wnt target gene {form 1}, beta-catenin:TCF {form 1}
References, PMID: 15473860
Next: step 5, step 7, step 6, step 8

5. Transcription
Template: coding region of Wnt target gene (IMR_0100839)
Product: transcript of Wnt target gene (IGS_0000037) (RNA)
Takes place in: nucleus
References, PMID: 15473860

6. Binding
beta-catenin:TCF {form 1} + Brg1 (SMARCA4) → Brg1:beta-catenin:TCF
Takes place in: nucleus
Where:
  Brg1:beta-catenin:TCF = complex of beta-catenin:TCF {form 1}, Brg1 (SMARCA4)
References, PMID: 15473860, 11532957

7. Binding
Legless + beta-catenin:TCF {form 1} + Pygopus → Pygopus:Legless:beta-catenin:TCF
Takes place in: nucleus
Where:
  Legless: any of BCL9
  Pygopus: any of PYGO2, PYGO1
  Pygopus:Legless:beta-catenin:TCF = complex of Legless, Pygopus, beta-catenin:TCF {form 1}
References, PMID: 11955446, 15473860, 12015286, 11988739

8. Binding
beta-catenin + CBP → CBP:beta-catenin {form 2}
Takes place in: nucleus
Where:
  CBP: any of EP300, CREBBP
  CBP:beta-catenin {form 2} = complex of beta-catenin, CBP
References, PMID: 10775268, 10769018, 15473860

9. Binding
beta-catenin + Smad4 + TCF → beta-catenin:TCF:Smad4 {form 1}
Takes place in: nucleus
Where:
  Smad4: any of SMAD4
  beta-catenin:TCF:Smad4 {form 1} = complex of TCF, Smad4, beta-catenin
References, PMID: 14755243, 10693808, 10890911, 15292219
Next: step 10

10. Binding
Wnt and TGF-beta target gene {form 2} + beta-catenin:TCF:Smad4 {form 1} → beta-catenin:TCF and DNA {form 3}
Takes place in: nucleus
Where:
  Wnt and TGF-beta target gene {form 2} = complex of coding region of Wnt and TGF-beta target gene (IMR_0100839), regulatory region of Wnt and TGF-beta target gene (IGS_0000036)
  beta-catenin:TCF and DNA {form 3} = complex of beta-catenin:TCF:Smad4 {form 1}, Wnt and TGF-beta target gene {form 2}
References, PMID: 14755243, 10693808, 10890911, 15292219
Next: step 11

11. Transcription
Template: coding region of Wnt and TGF-beta target gene (IMR_0100839)
Product: transcript of Wnt and TGF-beta target gene (IGS_0000037) (RNA)
Takes place in: nucleus
References, PMID: 14755243, 10693808, 10890911, 15292219

12. Binding
Frizzled [plasma membrane (integral to plasma membrane)] + Arrow/LRP5/6 [plasma membrane (integral to plasma membrane)] + Wnt {palmitoylated} [extracellular region] → Wnt:Frizzled:Arrow/LRP5/6 [plasma membrane]
Where:
  Frizzled: family of Homo sapiens O16147, FZD9, FZD7, FZD1, FZD8, FZD2, FZD10, FZD5, FZD4, FZD3, FZD6; Drosophila melanogaster fz2
  Arrow/LRP5/6: family of Homo sapiens LRP6, LRP5; Drosophila melanogaster arr
  Wnt: family of Homo sapiens WNT10A, WNT1, WNT5B, WNT7A, WNT8A, WNT11, WNT10B, WNT7B, WNT4, WNT3A, WNT3, WNT9B, WNT9A, WNT8B, WNT2B, WNT2, WNT16, WNT5A, WNT6; Caenorhabditis elegans mom-2; Drosophila melanogaster wg
  Wnt:Frizzled:Arrow/LRP5/6 = complex of Arrow/LRP5/6, Frizzled, Wnt {palmitoylated}
References, PMID: 15473860, 12205098, 8717036, 11029008, 11029007, 11029006
Follows, from another pathway: Wnt secretory pathway (Canonical) ( Xenopus axis formation Wnt signaling pathway Diagram )

Members (sub-pathways included) (7): apc.L, axin1.L, csnk1e.L, ctnnb1.L, frat2.S, tcf7l1.L, tle4.S
Homo sapiens genes: APC, AXIN1, AXIN2, BCL9, CREBBP, CSNK1E, CTNNB1, DVL1, DVL1P1, DVL2, DVL3, EP300, FRAT1, FRAT2, FZD1, FZD10, FZD2, FZD3, FZD4, FZD5, FZD6, FZD7, FZD8, FZD9, GSK3B, IGS_0000036, IGS_0000037, IMR_0100839, LEF1, LRP5, LRP6, O16147, PYGO1, PYGO2, SMAD4, SMARCA4, TCF7, TCF7L1, TCF7L2, TLE1, TLE2, TLE3, TLE4, WNT1, WNT10A, WNT10B, WNT11, WNT16, WNT2, WNT2B, WNT3, WNT3A, WNT4, WNT5A, WNT5B, WNT6, WNT7A, WNT7B, WNT8A, WNT8B, WNT9A, WNT9B
Drosophila melanogaster genes: Apc, Axn, arm, arr, dsh, fz2, pan, wg
Caenorhabditis elegans genes: apr-1, mom-2, pop-1, unc-37, wrm-1